A compound

Properties
- Formula: C10H9Cl4O4P
- Exact mass: 363.8993
- Mol weight: 365.96

Classification
- Pesticides > Pesticides > Insecticides > Organophosphorus insecticides

The compound described above: Tetrachlorvinphos
KEGG compound C14513
Also called: 2-Chloro-1-(2,4,5-trichlorophenyl)vinyl dimethyl phosphate

Comment
- Same as: D05929

Cross-references
- CAS: 22248-79-9
- PubChem: 17395513
- NIKKAJI: J87.299G
